HisR regulon
Xanthomonas axonopodis pv. citri str. 306, RegPrecise 3

Biological process: Histidine biosynthesis
Effector: Histidine
Regulator family: TrpR
Regulator locus tag: XAC1827
Regulog: HisR - Xanthomonadales
Regulator type: Transcription factor
Regulation mode: repressor
Size: 9 genes in 2 operons
Method: comparative genomics reconstruction; positions are relative to the first gene's start codon

Regulated operons:
Operon hisG-hisD-hisC-hisB-hisH-hisA-hisF-hisIE
  Site: TGTACTAACACGCTATTACA at -364 (score 7.3)
  hisG (XAC1828): ATP phosphoribosyltransferase (EC 2.4.2.17)
  hisD (XAC1829): Histidinol dehydrogenase (EC 1.1.1.23)
  hisC (XAC1830): Histidinol-phosphate aminotransferase (EC 2.6.1.9)
  hisB (XAC1831): Histidinol-phosphatase (EC 3.1.3.15) / Imidazoleglycerol-phosphate dehydratase (EC 4.2.1.19)
  hisH (XAC1832): Imidazole glycerol phosphate synthase amidotransferase subunit (EC 2.4.2.-)
  hisA (XAC1833): Phosphoribosylformimino-5-aminoimidazole carboxamide ribotide isomerase (EC 5.3.1.16)
  hisF (XAC1834): Imidazole glycerol phosphate synthase cyclase subunit (EC 4.1.3.-)
  hisIE (XAC1835): Phosphoribosyl-AMP cyclohydrolase (EC 3.5.4.19) / Phosphoribosyl-ATP pyrophosphatase (EC 3.6.1.31)
Operon hisR
  Site: TGTACTAACACGCTATTACA at -28 (score 7.3)
  hisR (XAC1827): Predicted histidine repressor, TrpR family
